The Glutamine Dumper 1 (GDU1) Family (TC 9.B.60)
================================================

Transporter Classification Database family. Class 9: Incompletely Characterized Transport Systems; subclass 9.B: Putative transport proteins.

Phloem and xylem transport of amino acids involves two steps: export from one cell type to the apoplasm, and subsequent import into adjacent cells. High-affinity import is mediated by proton/amino acid cotransporters, while the mechanism of export remains unclear. Enhanced expression of the plant-specific type I membrane protein Glutamine Dumper1 (GDU1) has previously been shown to induce the secretion of glutamine from hydathodes and increased amino acid content in leaf apoplasm and xylem sap. Tolerance to low concentrations of amino acids and transport analyses demonstrated that net amino acid uptake is reduced in the glutamine-secreting GDU1 overexpressor gdu1-1D (Pratelli et al., 2010). The net uptake rate of phenylalanine decreased over time, and amino acid net efflux was increased in gdu1-1D compared with the wild type.

Independence of the export from proton gradients and ATP suggested that overexpression of GDU1 affects a passive export system. Each of the seven A. thaliana GDU genes led to similar phenotypes, including increased efflux of a wide spectrum of amino acids. Differences in expression profiles and functional properties suggested that the GDU genes fulfill different roles in roots, vasculature, and reproductive organs. Taken together, the GDUs appear to stimulate amino acid export by activating nonselective amino acid facilitators. GDU1 may either fuction as a channel or stimulate the activities of other exporters (Pratelli et al., 2010). It could be a subunit of an amino acid exporter because it seems to stimulate amino acid export by activating nonselective amino acid facilitators. Required for the interaction with the RING-type E3 ubiquitin-protein ligase LOG2 to fulfill its function. Plays a role in the Gln export at hydathodes, at xylem parenchyma into xylem sap and from mesophyll into leaf apoplasm (Yu et al. 2015).